kdm4ab (ZFIN:ZDB-GENE-030131-6279)
GO-CAM causal activity model. Organism: Danio rerio.

Annotated activities:
- kdm4ab acts causally upstream of or within blood vessel morphogenesis [mutant phenotype: PMID 26120059]